Organism: Homo sapiens
Source: UniProt keyword, keyword

Members (10):
BRD1, EPB42, EPO, FAM210B, FLVCR1, HEATR3, MAEA, NEMP1, PTBP3, RHEX

Category: Erythrocyte maturation